luteolin biosynthesis

Organisms with evidence: Zea mays, Oryza sativa, Arabidopsis thaliana, Gerbera hybrid cultivar, Perilla frutescens, Petroselinum crispum
Source: PlantCyc 17.0

Reactions in order:
1. (2S)-naringenin + 2-oxoglutarate + dioxygen => apigenin + succinate + CO2 + H2O + H+ (EC 1.14.20.5; RXN-7686)
   enzyme: flavone synthase [Equisetum arvense], encoded by FNS; evidence: PMID 21353683. Note: Enzyme extract from infertile shoots of E. arvense was gel filtered and the fraction was radioactively labeled for flavonoid products. The enzyme fractions were then analyzed on TLC and autoradiography followed by biochemical characterization. The addition of Fe2+, 2 oxolgutarate and ascorbate to the labeled naringenin produced the different flavonoids the direct desaturation of naringenin is catalyzed by flavone synthase (FNS) to form apigenin. This is first report of the isolation of FNS from a in a non apiaceae member.
   enzyme: naringenin 2-oxoglutarate oxygen oxidoreductase [Oryza sativa], encoded by FNS I-1; evidence: PMID 18304453. Note: Utilizing the sequence of the Petroselinum crispum flavone synthase I the TIGR rice index was screened and a gene (FNS I-1) encoding a rice flavone synthase I identified. The cDNA was cloned, expressed in Escherichia coli and the protein purified to homogeneity. The flavone synthase I catalyzed efficiently the introduction of the double bond (C2-C3) to the flavanone (S)-naringenin producing the flavone apigenin in the process. The (R)-naringenin was only converted at 13% of the catalytic activity of (S)-naringenin. The FNS I-1 from rice is the first flavone synthase I characterized outside the Apiaceae family.
   enzyme: flavone synthase [Glycyrrhiza echinata], encoded by PcFSI; inhibited by Zn2+, Cu2+, 2,4-pyridinedicarboxylate; evidence: PMID 11524111
2. (2S)-naringenin + a reduced [NADPH-hemoprotein reductase] + dioxygen => apigenin + an oxidized [NADPH-hemoprotein reductase] + H2O + H+ (EC 1.14.19.76; RXN-7650)
   enzyme: apigenin synthase [Oryza sativa], encoded by CYP93G1 (Os04g0101400); evidence: PMID 24843076. Note: In dicots, genes encoding EC 1.14.14.162, flavanone 2-hydroxylase and EC 1.14.19.76, flavone synthase II are very similar. A BLASTP search of the rice proteome for sequences with closest homology to CYP93G2, which encodes a flavanone 2-hydroxylase, identifed the CYP93G1 gene as a potential candidate for encoding EC 1.14.19.76, flavone synthase II. Like CYP93G2, with which it shares 60% identity, the CYP93G1 gene encodes a cytochrome P450 protein containing diagnostic signatures of a Pro hinge region, an oxygen-binding pocket, and a heme-binding motif. To characterize the protein, the coding region of the gene was expressed in the yeast Saccharomyces cerevisiae, and microsomes prepared from recombinant yeast cells were incubated with flavanone substrates in the presence of NADPH. CYP93G1-expressing microsomes catalyzed the conversion of (2S)-naringenin to apigenin and (2S)-eriodictyol to luteolin. In addition, the coding sequence of CYP93G1 was placed under the control of the cauliflower mosaic virus 35S promoter and transformed into the Arabidopsis thaliana transparent F3H mutant, which lacks EC 1.14.11.9, flavanone 3-dioxygenase. In addition, rice genes encoding EC 1.14.20.5, flavone synthase I were also transformed into the mutants. HPLC-MS/MS analysis detected the presence of the flavones apigenin, luteolin, and chrysoeriol (which are not naturally present in Arabidopsis) only in the CYP93G1 transgenic plants. The plants also contained different O-glycosides of the flavones. A mutant rice line lacking the gene function was derived from a hemizygous insertion parent that harbors a T-DNA insertion in the second exon of the gene. The mutants lacked tricin and its O-glycosides, and instead showed significant increases (2- to 60-fold) in the accumulation of different flavone C-glycosides. Thus CYP93G1 is essential for the biosynthesis of tricin-derived metabolites.
   enzyme: flavone synthase [Glycyrrhiza echinata], encoded by CYP93B2; inhibited by ancymidol, Fe2+; evidence: PMID 10652133. Note: The cDNA encoding flavone synthase II (CYP93B2) was isolated from Gerbera hybrida and its molecular function determined in yeast following recombinant expression of the protein. It has been shown for the first time that a gene (FNS) is directly correlated with an enzyme activity allocated to flavone biosynthesis but only in lines with dominant wild-type alleles and not recessive alleles (fns fns). The enzyme is an cytochrome P450 dependent monooxygenase catalyzing the 2,3-desaturation of flavanones such as naringenin and eriodictyol to form the corresponding flavones apigenin and luteolin, respectively.
   enzyme: apigenin synthase [Ocimum basilicum], encoded by CYP93B23; evidence: PMID 23184958. Note: CYP93B23 is a cytochrome p450 monooxygenase capabable of catalyzing the formation of apigenin from (2R)-naringenin when expressed in yeast microsomes. It also shows significantly lower levels of activty against sarukanetin (25%) and carthamidin-7-methyl ether (5%) while showing no activity against carthamidin-7-methyl ether under the same conditions.
3. apigenin + a reduced [NADPH-hemoprotein reductase] + dioxygen => luteolin + an oxidized [NADPH-hemoprotein reductase] + H2O (EC 1.14.14.82; RXN66-587)
   enzyme: apigenin 3'-monooxygenase [Oryza sativa], encoded by CYP75B3 (Os10g0320100); evidence: PMID 18726614. Note: The CYP75B3 gene of rice was considered a candidate for encoding EC 1.14.14.82, flavonoid 3′-monooxygenase, based on its homology to well-characterized ortholog from sorghum (82.8% identitiy). The gene was PCR-amplified from a cDNA clone and transformed into an Arabidopsis tt7 mutants, which are defective in this function, for complementation analysis. Transgenic tt7 mutants accumulate kaempferol as the major flavonol, but the recombinant strain over-expressing the rice gene accumulated quercetin as the major flavonol, indicating that CYP75B3 encodes an EC 1.14.14.82, flavonoid 3′-monooxygenase.
   enzyme: apigenin 3'-hydroxylase [Oryza sativa], encoded by CYP75B4 (Os10g0317900); evidence: PMID 26082402. Note: Analysis of rice metabolites indicated the presence of 5'-hydroxylated flavonoids. EC 1.14.14.81, flavanoid 3′,5′-hydroxylase, an enzyme responsible for 5' hydroxylation of flavonoids, is often encoded by members of the CYP75A family. The rice genome has only a single copy of a CYP75A member, CYP75A11. However, studies of that enzyme concluded that it does not have a flavonoid 3'- or 3',5'-hydroxylase activities. CYP75B4 is a close homolog of CYP75B3, which encodes EC 1.14.14.81, flavanoid 3′,5′-hydroxylase. A mutation in CYP75B4 results in complete absence of tricin derivatives. Instead, the mutant accumulated apigenin and luteolin. In addition, chrysoeriol was detected in the mutant, but not in the wild type. Taken together, these observations suggested that the CYP75B4 gene may encode a flavonoid 5'-hydroxylase. Complementation studies of the Arabidopsis tt7 mutants, which are defective in EC 1.14.14.82, flavonoid 3′-monooxygenase, revelaed that CYP75B4 restores this defficiency. It was also found that the enzyme was only able to introduce 3'-hydroxylation, but not 5'-hydroxylation, to the endogenous flavonoids in Arabidopsis. However, when the gene was co-expressed in Arabidopsis with the CYP93G1 gene, whose product produces flavones (not naturally produced by Arabidopsis), the recombinant plants produced the 5'-hydroxylated selgin and tricin, indicating that CYP75B4 also has a flavone 5'-hydroxylase activity. The 5'-hydroxylation of chrysoeriol to selgin was also demonstrated using microsomes from yeast expressing the CYP75B4 gene.
   follows step 1
4. (2S)-naringenin + dioxygen + a reduced [NADPH-hemoprotein reductase] => (2S)-eriodictyol + an oxidized [NADPH-hemoprotein reductase] + H2O + H+ (EC 1.14.14.82; RXN-7652)
   enzyme: flavonoid 3'-hydroxylase [Perilla frutescens], encoded by SHT12; evidence: PMID 11773526. Note: The cDNA encoding the flavonoid 3'-hydroxylase (CYP75B4) was isolated from Perilla frutescens. The enzyme was recombinantly expressed in yeast and its molecular function of hydroxylating the 3' position of the B-ring of flavonoids was confirmed. The hydroxylation of the flavonoid B-ring is important in determination of the color of flowers. The enzyme hydroxylates naringenin and apigenin with comparable catalytic efficiency, forming eriodictyol and luteolin, respectively. Interestingly, flavonoid 3'-hydroxylase is predominantly present in red forms of Perilla frutescens indicating a different coordinated expression of genes involved in flavones and anthocyanin biosynthesis in the two varieties of Perilla.
   enzyme: flavonoid 3'-monooxygenase, encoded by POPTR_0006s03180.1; evidence: PMID 18316744, 22160716. Note: Please note that this protein was characterized from the hybrid Populus alba x Populus grandidentata (Taxonomy ID: 228933). p-Coumaroyl-CoA 3-hydroxylase (C3H) is a cytochrome P450-dependent monooxygenase that catalyzes the 3'-hydroxylation of p-coumaroyl shikimate and p-coumaroyl quinate. RNA interference mediated suppression of C3H expression leaded to a significant decrease in total lignin content and shift in lignin monomer composition, favoring the generation of p-hydroxyphenyl units at the expense of guaiacyl units while the proportion of syringyl moieties remained constant. Suppression of C3H also resulted in the accumulation of substantial pools of 1-O-p-coumaroyl-beta-d-glucoside and other phenylpropanoid glycosides, and p-coumaroyl shikimate. These results support the involvement of C3H in the lignin biosynthetic pathway, in particular of C3H3. In addition, Chen et al. showed that C3H3 forms membrane protein complexes with C4H1 and C4H2, and that these proteins were related to the convertion of p-coumaric acid to caffeic acid and p-coumaroyl shikimic acid to caffeoyl shikimic acid. Cinnamic acid 4-hydroxylation was also mediated by the same protein complexes. These results indicated that these membrane protein complexes are involved in monolignol biosynthesis.
   enzyme: (2S)-naringenin 3'-hydroxylase [Catharanthus roseus], encoded by G10H; evidence: PMID 11718718. Note: A geraniol 10-hydroxylase was purified from Catharanthus roseus, and its corresponding cDNA cloned. Accumulation of the transcripts of the geraniol 10-hydroxylase gene is highly induced by methyljasmonic acid. The enzyme protein sequence represents cytochrome P450 monooxygenase. No kinetics information about the enzyme is available.
   enzyme: flavonoid 3'-monooxygenase [Arabidopsis thaliana], encoded by CYP75B1 (AT5G07990); evidence: PMID 11030432. Note: TargetP location: * The gene encoding the flavonoid 3'-hydroxylase in Arabidopsis thaliana was isolated and its molecular function verfied by recombinant expression in yeast. The enzyme converted both naringenin and dihydrokaempferol into the corresponding 3',4'-hydroxylated products, i.e. eriodictyol and dihydroquercetin respectively. The enzyme has been characterized as a cytochrome P450-dependent monooxygenase and was highly expressed in senescing leaves, flowers and siliques
   enzyme: naringenin,NADPH:oxygen oxidoreductase (3-hydroxylating) [Arabidopsis thaliana], encoded by CYP75B1 (AT5G07990); evidence: PMID 11030432. Note: TargetP location: * The gene encoding the flavonoid 3'-hydroxylase in Arabidopsis thaliana was isolated and its molecular function verfied by recombinant expression in yeast. The enzyme converted both naringenin and dihydrokaempferol into the corresponding 3',4'-hydroxylated products, i.e. eriodictyol and dihydroquercetin respectively. The enzyme has been characterized as a cytochrome P450-dependent monooxygenase and was highly expressed in senescing leaves, flowers and siliques
5. (2S)-eriodictyol + 2-oxoglutarate + dioxygen => luteolin + succinate + CO2 + H2O (EC 1.14.20.5; RXN-7687)
   enzyme: flavone synthase [Glycyrrhiza echinata], encoded by PcFSI; inhibited by Zn2+, 2,4-pyridinedicarboxylate, Cu2+; evidence: PMID 11524111
6. (2S)-eriodictyol + a reduced [NADPH-hemoprotein reductase] + dioxygen => luteolin + an oxidized [NADPH-hemoprotein reductase] + H2O (EC 1.14.19.76; RXN-7653)
   enzyme: luteolin synthase [Oryza sativa], encoded by CYP93G1 (Os04g0101400); evidence: PMID 24843076. Note: In dicots, genes encoding EC 1.14.14.162, flavanone 2-hydroxylase and EC 1.14.19.76, flavone synthase II are very similar. A BLASTP search of the rice proteome for sequences with closest homology to CYP93G2, which encodes a flavanone 2-hydroxylase, identifed the CYP93G1 gene as a potential candidate for encoding EC 1.14.19.76, flavone synthase II. Like CYP93G2, with which it shares 60% identity, the CYP93G1 gene encodes a cytochrome P450 protein containing diagnostic signatures of a Pro hinge region, an oxygen-binding pocket, and a heme-binding motif. To characterize the protein, the coding region of the gene was expressed in the yeast Saccharomyces cerevisiae, and microsomes prepared from recombinant yeast cells were incubated with flavanone substrates in the presence of NADPH. CYP93G1-expressing microsomes catalyzed the conversion of (2S)-naringenin to apigenin and (2S)-eriodictyol to luteolin. In addition, the coding sequence of CYP93G1 was placed under the control of the cauliflower mosaic virus 35S promoter and transformed into the Arabidopsis thaliana transparent F3H mutant, which lacks EC 1.14.11.9, flavanone 3-dioxygenase. In addition, rice genes encoding EC 1.14.20.5, flavone synthase I were also transformed into the mutants. HPLC-MS/MS analysis detected the presence of the flavones apigenin, luteolin, and chrysoeriol (which are not naturally present in Arabidopsis) only in the CYP93G1 transgenic plants. The plants also contained different O-glycosides of the flavones. A mutant rice line lacking the gene function was derived from a hemizygous insertion parent that harbors a T-DNA insertion in the second exon of the gene. The mutants lacked tricin and its O-glycosides, and instead showed significant increases (2- to 60-fold) in the accumulation of different flavone C-glycosides. Thus CYP93G1 is essential for the biosynthesis of tricin-derived metabolites.
   enzyme: flavone synthase [Glycyrrhiza echinata], encoded by CYP93B2; inhibited by Fe2+, ancymidol; evidence: PMID 10652133. Note: The cDNA encoding flavone synthase II (CYP93B2) was isolated from Gerbera hybrida and its molecular function determined in yeast following recombinant expression of the protein. It has been shown for the first time that a gene (FNS) is directly correlated with an enzyme activity allocated to flavone biosynthesis but only in lines with dominant wild-type alleles and not recessive alleles (fns fns). The enzyme is an cytochrome P450 dependent monooxygenase catalyzing the 2,3-desaturation of flavanones such as naringenin and eriodictyol to form the corresponding flavones apigenin and luteolin, respectively.
   follows step 4

Genes (12): FNS, FNS I-1, PcFSI, CYP93G1, CYP93B2, CYP93B23, CYP75B3, CYP75B4, SHT12, POPTR_0006s03180, G10H, CYP75B1

Identifier: PWY-5060
Pathway class: Flavone Biosynthesis
Linked pathways: apigenin -> acacetin biosynthesis; (2S)-eriodictyol -> leucopelargonidin and leucocyanidin biosynthesis -> hesperitin glycoside biosynthesis; (2S)-naringenin -> flavonoid biosynthesis
Expected taxonomic range: Magnoliopsida
References: PMID 12703901, 18004803, 15220389, 10652133, 3738520, 11130659, 11516175, 16137727, 2221917, 12782296, 11773526

Summary:
General background: Flavones such as apigenin and luteolin represent one of the most abundant and important subclasses of the 9000 flavonoids described so far [PMID 10652133]. Flavones belong to the most widespread compounds in plants and have been found in all major land-plant lineages. The biosynthesis of flavones has been studied intensively because of their contribution to unique physiological and developmental processes in plants. Luteolin has a defined role as a signalling molecule involved in the induction and expression of nodulation genes [PMID 3738520]. Flavones in general have been demonstrated to be significantly involved in the evolvement of the preferred attractant for bee pollinators, i.e. blue flower colours which are restricted to the higher developed angiosperm plant families [PMID 11130659]. In addition, flavones possess antioxidative activity [PMID 11516175] frequently employed in the prevention of cancer and coronary heart disease [PMID 16137727]. About the pathway: The oxidation of flavanones to flavones is catalyzed by flavone synthases introducing a double bound between the C atoms 2 and 3 of the C-ring. Interestingly, the biosynthesis of flavone is carried out by two completely different flavone synthases, i.e. flavone synthase I (EC 1.14.11.22) and flavone synthase II. While flavone synthase II (FNS II), a membrane bound cytochrome P450 dependent monooxygenase is found in many plant families the soluble dioxygenase flavone synthase I (FNS I) has only been isolated from members of the Apiacea family to date [PMID 2221917]. FNS I belongs to the family of 2-oxoglutarate-dependent dioxygenases which are involved in many different metabolic processes of plants, bacteria, fungi and animals [PMID 11516175]. Among the five 2-oxoglutarate-dependent enzymes involved in flavonoid biosynthesis (compare flavonol biosynthesis) FNS I is considered highly pathway specific because of its distinct substrate specificity [PMID 12782296]. The flavone synthases I and II catalyze the 2,3-desaturation of the flavanone in one step, i.e. the formation of apigenin from naringnin and luteollin from eriodictyol, respectively (this pathway). Although it had been suggested that FSN I may catalyze a sequential C3 hydroxylation and dehydration a vicinal desaturation without the release of a free intermediate was experimentally verified [PMID 12782296]. The formation of the dihydroxylated B-ring compound luteolin requires an additional hydroxylation step carried out by the cytochrome P450 dependent monooxygenase flavonoid 3'(β)-hydroxylase [PMID 11773526]. The two possible routes leading to luteolin (via eridictyol or apigenin) are displayed in this pathway.
